Pathway: acetyl-CoA biosynthesis
Organism: Bacillus cereus (strain ATCC 10987 / NRS 248)

Class: Metabolic intermediate biosynthesis

Sub-pathway: acetyl-CoA from acetate
Step 1 of 2: Acetate kinase, gene ackA (BCE_4773), UniProt Q72Z96, EC 2.7.2.1
  acetate + ATP = acetyl phosphate + ADP [RHEA:11352]
  Cofactors: Mg(2+), Mn(2+)
  Location: Cytoplasm
  Function: Catalyzes the formation of acetyl phosphate from acetate and ATP. Can also catalyze the reverse reaction.
  Evidence for the pathway: by sequence model
